# WNK lysine deficient protein kinase 4 (gene WNK4, UniProt B0LPI0, HMDBP10477, locus 17q21-q22); also called SubName: WNK lysine deficient protein kinase 4, isoform CRA_a

Organism: Homo sapiens
Type: enzyme
EC: 2.7.11.1
General function: Involved in protein kinase activity
Domains: Pkinase (PF00069)

## Associated metabolites
Adenosine triphosphate; ADP

## Gene Ontology
Function: atp binding; protein serine/threonine kinase activity; protein kinase activity; adenyl ribonucleotide binding; adenyl nucleotide binding; purine nucleoside binding; binding; catalytic activity; nucleoside binding; transferase activity; transferase activity, transferring phosphorus-containing groups; kinase activity
Process: phosphate metabolic process; phosphorylation; phosphorus metabolic process; metabolic process; cellular metabolic process; protein amino acid phosphorylation

## References
PMID 15489334